Organism: Drosophila yakuba (Fruit fly)

Member: Molybdopterin synthase sulfur carrier subunit, gene Mocs2A, UniProt B4PUD0
  Location: Cytoplasm
  Function: Acts as a sulfur carrier required for molybdopterin biosynthesis. Component of the molybdopterin synthase complex that catalyzes the conversion of precursor Z into molybdopterin by mediating the incorporation of 2 sulfur atoms into precursor Z to generate a dithiolene group. In the complex, serves as sulfur donor by being thiocarboxylated (-COSH) at its C-terminus by MOCS3. After interaction with Mocs2B, the sulfur is then transferred to precursor Z to form molybdopterin.
  Evidence for the pathway: by sequence model
Member: Molybdopterin synthase catalytic subunit, gene Mocs2B, UniProt B4PUD1, EC 2.8.1.12
  2 [molybdopterin-synthase sulfur-carrier protein]-C-terminal-Gly-aminoethanethioate + cyclic pyranopterin phosphate + H2O = molybdopterin + 2 [molybdopterin-synthase sulfur-carrier protein]-C-terminal Gly-Gly + 2 H(+) [RHEA:26333]
  Location: Cytoplasm
  Function: Catalytic subunit of the molybdopterin synthase complex, a complex that catalyzes the conversion of precursor Z into molybdopterin. Acts by mediating the incorporation of 2 sulfur atoms from thiocarboxylated Mocs2A into precursor Z to generate a dithiolene group.
  Evidence for the pathway: by sequence model
Member: Adenylyltransferase and sulfurtransferase MOCS3, gene Uba4, UniProt B4NXF7, EC 2.7.7.80, 2.8.1.11
  [molybdopterin-synthase sulfur-carrier protein]-C-terminal Gly-Gly + ATP + H(+) = [molybdopterin-synthase sulfur-carrier protein]-C-terminal Gly-Gly-AMP + diphosphate [RHEA:43616]
  [molybdopterin-synthase sulfur-carrier protein]-C-terminal Gly-Gly-AMP + S-sulfanyl-L-cysteinyl-[cysteine desulfurase] + AH2 = [molybdopterin-synthase sulfur-carrier protein]-C-terminal-Gly-aminoethanethioate + L-cysteinyl-[cysteine desulfurase] + A + AMP + 2 H(+) [RHEA:48612]
  Cofactors: Zn(2+)
  Location: Cytoplasm, cytosol
  Function: Plays a central role in 2-thiolation of mcm(5)S(2)U at tRNA wobble positions of cytosolic tRNA(Lys), tRNA(Glu) and tRNA(Gln). Also essential during biosynthesis of the molybdenum cofactor. Acts by mediating the C-terminal thiocarboxylation of sulfur carriers URM1 and MOCS2A. Its N-terminus first activates URM1 and MOCS2A as acyl-adenylates (-COAMP), then the persulfide sulfur on the catalytic cysteine is transferred to URM1 and MOCS2A to form thiocarboxylation (-COSH) of their C-terminus. The reaction probably involves hydrogen sulfide that is generated from the persulfide intermediate and that acts as a nucleophile towards URM1 and MOCS2A. Subsequently, a transient disulfide bond is formed. Does not use thiosulfate as sulfur donor; NFS1 probably acting as a sulfur donor for thiocarboxylation reactions.
  Evidence for the pathway: by sequence model

Pathway: molybdopterin biosynthesis (cofactor biosynthesis) in Drosophila yakuba (Fruit fly).
